EC 1.17.99.10: steroid C-25 hydroxylase (BRENDA)
Synonyms: C25 dehydrogenase, cholesterol C-25 dehydrogenase, D3 25-hydroxylase, s25dA1, s25dA1B3, s25dA1C3, S25DH, S25DH1, S25DH2, S25DH3, S25DH4, steroid C-25 dehydrogenase, steroid C25 dehydrogenase, vitamin D3 25-hydroxylase
MetaCyc pathways: cholesterol degradation to androstenedione III (anaerobic)

Protein in Sterolibacterium denitrificans: studied in [Rugor 2017, Jacoby 2018]; s25dA (H9NN89), s25dB (H9NN90), s25dC (H9NN91) (H9NN89: steroid C25 dehydrogenase alpha subunit, H9NN90: steroid C25 dehydrogenase beta subunit, H9NN91: steroid C25 dehydrogenase gamma subunit) [BRENDA reference 759470]; s25dA (H9NN89), s25dB7 (H9NNA5), s25dC (H9NN91) (S25DH subunits alpha, beta, and gamma, encoded by genes s25dA, s25dB7, and s25dC) [Kalimuthu 2018]
Reaction and mechanism in Sterolibacterium denitrificans: cholest-4-en-3-one + acceptor + H2O = 25-hydroxycholest-4-en-3-one + reduced acceptor (mediated electrocatalytic mechanism of S25DH, and electrochemically driven S25DH sterol hydroxylation mediated by ferrocenium methanol (FM+) or [Fe(CN)6]3-, overview) [Kalimuthu 2018]
Natural substrates and products in Sterolibacterium denitrificans: cholecalciferol + acceptor + H2O -> 25-hydroxycholecalciferol + reduced acceptor (the product 25-hydroxycholecalciferol (calcifediol) is the activated form of vitamin D3 used in the treatment of rickets and other calcium disorders) [Rugor 2017]; cholesterol + acceptor + H2O -> 25-hydroxycholesterol + reduced acceptor (the product 25-hydroxycholesterol is responsible for a complex regulatory function in the immunological system) [Rugor 2017]; cholest-4-en-3-one + acceptor + H2O -> 25-hydroxycholest-4-en-3-one + reduced acceptor [BRENDA reference 759470, Jacoby 2018, Kalimuthu 2018]; vitamin D3 + acceptor + H2O -> 25-hydroxyvitamin D3 + reduced acceptor [Kalimuthu 2018]
Substrates and products in Sterolibacterium denitrificans: cholecalciferol + acceptor + H2O -> 25-hydroxycholecalciferol + reduced acceptor (90% concversion after 46 h) [Rugor 2017]; cholest-4-en-3-one + acceptor + H2O -> 25-hydroxycholest-4-en-3-one + reduced acceptor (90% concversion after 4 h) [Rugor 2017]; cholesta-1,4-dien-3-one + acceptor + H2O -> 25-hydroxycholesta-1,4-dien-3-one + reduced acceptor (90% concversion after 4 h) [Rugor 2017]; cholesterol + acceptor + H2O -> 25-hydroxycholesterol + reduced acceptor [Rugor 2017]; 5-cholesten-3beta-ol-7-one + acceptor + H2O -> 25-hydroxy-5-cholesten-3beta-ol-7-one + reduced acceptor (15% of the activity as compared to activity with cholest-4-en-3-one) [BRENDA reference 759470]; cholesta-4,6-dien-3-one + acceptor + H2O -> 25-hydroxycholesta-4,6-dien-3-one + reduced acceptor (127% of the activity as compared to activity with cholest-4-en-3-one) [BRENDA reference 759470]; cholesterol + acceptor + H2O -> 25-hydroxycholesterol + reduced acceptor (10% of the activity as compared to activity with cholest-4-en-3-one) [BRENDA reference 759470]; 7-dehydrocholesterol + acceptor + H2O -> 25-hydroxy-7-dehydrocholesterol + reduced acceptor (high activity with isoenzyme S25DH2, low activity with isoenzyme S25DH1. No activity with isoenzyme S25DH1, S25DH2 and S25DH3) [Jacoby 2018]; beta-sitost-4-en-3-one + acceptor + H2O -> 25-hydroxysitost-4-en-3-one + reduced acceptor (high activity with isoenzyme S25DH4. No activity with isoenzyme S25DH1 and S25DH2) [Jacoby 2018]; campest-4-en-3-one + acceptor + H2O -> 25-hydroxycampest-4-en-3-one + reduced acceptor (high activity with isoenzyme S25DH4, low activity with isoenzyme S25DH3. No activity with isoenzyme S25DH1 and S25DH2) [Jacoby 2018]; cholest-4-en-3-one + acceptor + H2O -> 25-hydroxycholest-4-en-3-one + reduced acceptor (high activity with isoenzymes S25DH1, S25DH2 and S25DH1. No activity with isoenzyme S25DH3) [Jacoby 2018]; vitamin D3 + acceptor + H2O -> 25-hydroxy-vitamin D3 + reduced acceptor (high activity with isoenzyme S25DH1, low activity with isoenzyme S25DH2. No activity with isoenzyme S25DH3 and S25DH4) [Jacoby 2018]; vitamin D3 + acceptor + H2O -> 25-hydroxyvitamin D3 + reduced acceptor (enzyme S25DH is capable of oxidising both vitD3 and its less stable isomer, pre-vitD3) [Kalimuthu 2018]
Cofactors in Sterolibacterium denitrificans: heme b (the enzyme contains heme B) [Jacoby 2018]; [3Fe-4S]-center (the enzyme contains one [3Fe-4S] cluster) [Jacoby 2018]; [4Fe-4S]-center (the enzyme contains four [4Fe-4S] clusters) [Jacoby 2018]; ferricyanide ([Fe(CN)6]3-, an artificial acceptor) [Kalimuthu 2018]; heme (the gamma-subunit contains a heme c with Lys/Met axial ligands) [Kalimuthu 2018]; molybdopterin (in the active site, the alpha-subunit contains the molybdenum active site and an unusual 4Fe-4S cluster with histidine ligation) [Kalimuthu 2018]; ferrocenium methanol (FM+), an artificial acceptor [Kalimuthu 2018]; the heme cofactor is the site of electron egress from the enzyme following substrate oxidation at the active site, and the remaining intermediary Fe-S clusters are electron-relay centres [Kalimuthu 2018]; [3Fe-4S] cluster (the alpha-subunit contains the molybdenum active site and an unusual 4Fe-4S cluster with histidine ligation. The beta-subunit contains three 4Fe-4S clusters (FS1-FS3) and a 3Fe-4S cluster (FS4)) [Kalimuthu 2018]; [4Fe-4S] cluster (the alpha-subunit contains the molybdenum active site and an unusual 4Fe-4S cluster with histidine ligation. The beta-subunit contains three 4Fe-4S clusters (FS1-FS3) and a 3Fe-4S cluster (FS4)) [Kalimuthu 2018]
Metals and ions in Sterolibacterium denitrificans: Mo2+ (molybdenum enzyme) [Rugor 2017]; Mo2+ (molybdoenzyme) [BRENDA reference 759470]; Mo2+ (the enzyme contains molybdenum) [Jacoby 2018]
KM in Sterolibacterium denitrificans: 0.12 mM for beta-sitost-4-en-3-one (isoenzyme S25DH4, pH 7.0, 30°C) [Jacoby 2018]; 0.123 mM for 7-dehydrocholesterol (isoenzyme S25DH2, pH 7.0, 30°C) [Jacoby 2018]; 0.124 mM for cholest-4-en-3-one (isoenzyme S25DH2, pH 7.0, 30°C) [Jacoby 2018]; 0.29 mM for vitamin D3 (isoenzyme S25DH1, pH 7.0, 30°C) [Jacoby 2018]; 0.34 mM for campest-4-en-3-one (isoenzyme S25DH4, pH 7.0, 30°C) [Jacoby 2018]; 0.39 mM for cholest-4-en-3-one (isoenzyme S25DH1, pH 7.0, 30°C) [Jacoby 2018]; 0.45 mM for cholest-4-en-3-one (isoenzyme S25DH4, pH 7.0, 30°C) [Jacoby 2018]; 1.84 mM for campest-4-en-3-one (isoenzyme S25DH3, pH 7.0, 30°C) [Jacoby 2018]; Michaelis-Menten kinetics of immobilized enzyme on the Au/Hpyt/chitosan electrode [Kalimuthu 2018]; 0.34 mM for vitamin D3 (pH 7.5, 30°C, purified enzyme, immobilized enzyme) [Kalimuthu 2018]; 1.2 mM for cholest-4-en-3-one (pH 7.5, 30°C, purified enzyme, immobilized enzyme) [Kalimuthu 2018]
kcat in Sterolibacterium denitrificans: 0.018 s-1 for campest-4-en-3-one (isoenzyme S25DH3, pH 7.0, 30°C) [Jacoby 2018]; 0.14 s-1 for beta-sitost-4-en-3-one (isoenzyme S25DH4, pH 7.0, 30°C) [Jacoby 2018]; 0.17 s-1 for campest-4-en-3-one (isoenzyme S25DH4, pH 7.0, 30°C) [Jacoby 2018]; 0.21 s-1 for cholest-4-en-3-one (isoenzyme S25DH4, pH 7.0, 30°C) [Jacoby 2018]; 0.23 s-1 for vitamin D3 (isoenzyme S25DH1, pH 7.0, 30°C) [Jacoby 2018]; 0.29 s-1 for cholest-4-en-3-one (isoenzyme S25DH2, pH 7.0, 30°C) [Jacoby 2018]; 0.33 s-1 for 7-dehydrocholesterol (isoenzyme S25DH2, pH 7.0, 30°C) [Jacoby 2018]; 1.11 s-1 for cholest-4-en-3-one (isoenzyme S25DH1, pH 7.0, 30°C) [Jacoby 2018]
kcat/KM in Sterolibacterium denitrificans: 0.01 mM-1 s-1 for campest-4-en-3-one (isoenzyme S25DH3, pH 7.0, 30°C) [Jacoby 2018]; 0.46 mM-1 s-1 for cholest-4-en-3-one (isoenzyme S25DH4, pH 7.0, 30°C) [Jacoby 2018]; 0.5 mM-1 s-1 for campest-4-en-3-one (isoenzyme S25DH4, pH 7.0, 30°C) [Jacoby 2018]; 0.79 mM-1 s-1 for vitamin D3 (isoenzyme S25DH1, pH 7.0, 30°C) [Jacoby 2018]; 1.2 mM-1 s-1 for beta-sitost-4-en-3-one (isoenzyme S25DH4, pH 7.0, 30°C) [Jacoby 2018]; 2.3 mM-1 s-1 for cholest-4-en-3-one (isoenzyme S25DH2, pH 7.0, 30°C) [Jacoby 2018]; 2.7 mM-1 s-1 for 7-dehydrocholesterol (isoenzyme S25DH2, pH 7.0, 30°C) [Jacoby 2018]; 2.8 mM-1 s-1 for cholest-4-en-3-one (isoenzyme S25DH1, pH 7.0, 30°C) [Jacoby 2018]
Specific activity in Sterolibacterium denitrificans: immobilization of the enzyme either on powder or a monolithic silica support functionalized with an organic linker providing NH2 groups for enzyme covalent binding reduces the initial activity of the enzyme more than twofold [Rugor 2017]
Function in Sterolibacterium denitrificans: physiological function (the complex molybdoenzyme steroid C25 dehydrogenase (S25DH) from the beta-Proteobacterium Sterolibacterium denitrificans performs electrochemically driven catalysis of the oxygen-independent regioselective hydroxylation of the tertiary C25 atom of sterols and also their derivatives. Cholest-4-en-3-one is a native substrate for S25DH, which produces 25-hydroxycholest-4-en-3-one as a product of catalytic turnover. S25DH also shows catalytic activity with other important sterols, including 3-ketosterols, 3-hydroxysterols, 3-hydroxysterol esters and cholecalciferol (vitD3), which share the same hydrophobic tail) [Kalimuthu 2018]
Localisation in Sterolibacterium denitrificans: periplasm [Kalimuthu 2018]
Variants in Sterolibacterium denitrificans: purified native S25DH is immobilized on a modified gold working electrode with the co-adsorbent chitosan. The complexes ferricyanide ([Fe(CN)6]3-) and ferrocenium methanol (FM+) are effective artificial electron acceptors from S25DH and act as mediators of electron transfer between the electrode and the enzyme. 2-Hydroxypropyl-beta-cyclodextrin (HPCD) is employed as a sterol solubiliser, in addition to 2-methoxyethanol. The catalytic activity varies, depending upon the concentration of solubiliser in the reaction mixture. Parallel studies with [Fe(CN)6]3- as a chemical (as opposed to electrochemical) oxidant coupled to HPLC analysis show that S25DH is capable of oxidising both vitD3 and its less stable isomer, pre-vitD3, and that the former substrate is stabilised by HPCD. Method evaluation and optimization, mediator and catalytic voltammetry, overview [Kalimuthu 2018]
Subunits in Sterolibacterium denitrificans: dodecamer (alpha4beta4gamma4, isoenzyme S25DH4) [Jacoby 2018]; nonamer (alpha3beta3gamma3, isoenzyme S25DH3) [Jacoby 2018]; octamer (alpha2beta3gamma3, isoenzyme S25DH2) [Jacoby 2018]; heterotrimer (alphabetagamma) [Kalimuthu 2018]
Molecular weight in Sterolibacterium denitrificans: 160000 Da (gel filtration, isoenzyme S25DH4) [Jacoby 2018]; 167000 Da (gel filtration, isoenzyme S25DH, isoenzyme S25DH2, isoenzyme S25DH4) [Jacoby 2018]
pH optimum in Sterolibacterium denitrificans: 7 (assay at) [Rugor 2017]; 7.5 (assay at) [Kalimuthu 2018]
Temperature optimum in Sterolibacterium denitrificans: 30 °C (assay at) [Rugor 2017]; 40 °C [Kalimuthu 2018]
Temperature range in Sterolibacterium denitrificans: 15-40 °C (barely any catalysis is observable at 15°C and an essentially reversible FM+/0 response is seen. The catalytic current increases considerably with temperature up to 40°C) [Kalimuthu 2018]
Stability in Sterolibacterium denitrificans: immobilization of the enzyme either on powder or a monolithic silica support functionalized with an organic linker providing NH2 groups for enzyme covalent binding extends the catalytic lifetime of the enzyme under working conditions at least 3.5times [Rugor 2017]; in the presence of 5 mM K3[Fe(CN)6], activity expressed in Thauera aromatica crude extracts is stable in air at 30°C for 5 to 8 h but decreased to 50% after 24 h [Jacoby 2018]
Storage in Sterolibacterium denitrificans: the enzyme can be stored for at least 3 months at 4 °C under anaerobic conditions [BRENDA reference 759470]
Oxidation stability in Sterolibacterium denitrificans: purified enzyme is inactivated irreversibly by incubation in air with a half-life of 14 min. The inactivation is largely prevented by the addition of the artificial electron acceptor potassium hexacyanoferrate (III) to the enzyme preparation. In the presence of cyanoferrate, more than 90% of the enzyme activity is retained after a 2 h incubation in air. The enzymatic activity is completely lost after 24 h of incubation [BRENDA reference 759470]
Cloning in Sterolibacterium denitrificans: a heterologous expression platform is established for the three structural genes of S25DH subunits together with an essential chaperone in the denitrifying betaproteobacterium Thauera aromatica K172. Using this system, steroid C-25 dehydrogenase S25DH1 and three isoenzymes (S25DH2, S25DH3, and S25DH4) are overproduced in a soluble, active form allowing a straightforward purification of nontagged alphabetagamma complexes [Jacoby 2018]
Purification in Sterolibacterium denitrificans: native enzyme under aerobic conditions to homogeneity [Kalimuthu 2018]
Names used in Sterolibacterium denitrificans: S25DH [Rugor 2017, Jacoby 2018, Kalimuthu 2018]; steroid C25 dehydrogenase [Rugor 2017, Kalimuthu 2018]; C25 dehydrogenase [BRENDA reference 759470]; S25DH1 [Jacoby 2018]; S25DH2 [Jacoby 2018]; S25DH3 [Jacoby 2018]; S25DH4 [Jacoby 2018]; molybdoenzyme steroid C25 dehydrogenase [Kalimuthu 2018]

Protein in Rattus norvegicus: studied in [Gascon-Barre 1985]
Natural substrates and products in Rattus norvegicus: vitamin D3 + acceptor + H2O -> 25-hydroxy-vitamin D3 + reduced acceptor [Gascon-Barre 1985]
KM in Rattus norvegicus: 0.0000145 mM for vitamin D3 (pH 7.5, 37°C) [Gascon-Barre 1985]
Localisation in Rattus norvegicus: endoplasmic reticulum [Gascon-Barre 1985]
Source tissue in Rattus norvegicus: hepatocyte [Gascon-Barre 1985]; liver [Gascon-Barre 1985]
Names used in Rattus norvegicus: D3 25-hydroxylase [Gascon-Barre 1985]; vitamin D3 25-hydroxylase [Gascon-Barre 1985]

References:
[Rugor 2017] Rugor, A.; Tataruch, M.; Staron, J.; Dudzik, A.; Niedzialkowska, E.; Nowak, P.; Hogendorf, A.; Michalik-Zym, A.; Napruszewska, D.; Jarzebski, A.; Szymanska, K.; Bialas, W.; Szaleniec, M. Regioselective hydroxylation of cholecalciferol, cholesterol and other sterol derivatives by steroid C25 dehydrogenase (2017), Appl. Microbiol. Biotechnol., 101, 1163-1174 .
[BRENDA reference 759470] BRENDA reference 759470 
[Jacoby 2018] Jacoby, C.; Eipper, J.; Warnke, M.; Tiedt, O.; Mergelsberg, M.; Staerk, H.J.; Daus, B.; Martin-Moldes, Z.; Zamarro, M.T.; Diaz, E.; Boll, M. Four molybdenum-dependent steroid C-25 hydroxylases heterologous overproduction, role in steroid degradation, and application for 25-hydroxyvitamin D3 synthesis (2018), mBio, 9, e00694-18 .
[Gascon-Barre 1985] Gascon-Barre, M.; Elbaz, H.; Therrien-Ferland, D. Sequestration and microsomal C-25 hydroxylation of [3H]-vitamin D3 by the rat liver (1985), Metabolism, 34, 244-250 .
[Kalimuthu 2018] Kalimuthu, P.; Wojtkiewicz, A.M.; Szaleniec, M.; Bernhardt, P.V. Electrocatalytic hydroxylation of sterols by steroid C25 dehydrogenase from Sterolibacterium denitrificans (2018), Chemistry, 24, 7710-7717.